alpha-D-ribose 1-methylphosphonate 5-phosphate C-P-lyase
EC 4.7.1.1
Class: Lyases > carbon-phosphorus lyases > carbon-phosphorus lyases (only sub-subclass identified to date)
Systematic name: alpha-D-ribose-1-methylphosphonate-5-phosphate C-P-lyase (methane-forming)
Also called: phnJ (gene name)

[Reaction]
  alpha-D-ribose 1-methylphosphonate 5-phosphate + S-adenosyl-L-methionine + reduced electron acceptor = alpha-D-ribose 1,2-cyclic phosphate 5-phosphate + methane + L-methionine + 5'-deoxyadenosine + oxidized electron acceptor

[Reactions in KEGG]
  alpha-D-Ribose 1-methylphosphonate 5-phosphate + S-Adenosyl-L-methionine + Reduced acceptor <=> alpha-D-Ribose 1,2-cyclic phosphate 5-phosphate + Methane + L-Methionine + 5'-Deoxyadenosine + Acceptor (R10204)

[Substrates]
  alpha-D-ribose 1-methylphosphonate 5-phosphate; S-adenosyl-L-methionine; reduced electron acceptor

[Products]
  alpha-D-ribose 1,2-cyclic phosphate 5-phosphate; methane; L-methionine; 5'-deoxyadenosine; oxidized electron acceptor

[Pathways]
  Phosphonate and phosphinate metabolism (map00440)
  Metabolic pathways (map01100)

[Comment]
  This radical SAM (AdoMet) enzyme is part of the C-P lyase complex, which is responsible for processing phophonates into usable phosphate. Contains an [4Fe-4S] cluster. The enzyme from the bacterium Escherichia coli can act on additional alpha-D-ribose phosphonate substrates with different substituents attached to the phosphonate phosphorus (e.g. alpha-D-ribose-1-[N-(phosphonomethyl)glycine]-5-phosphate and alpha-D-ribose-1-(2-N-acetamidomethylphosphonate)-5-phosphate).

[Orthologs]
  alpha-D-ribose 1-methylphosphonate 5-phosphate C-P lyase (phnJ, K06163): E. coli phnJ

[History]
  EC 4.7.1.1 created 2013, modified 2016

[References]
  Kamat SS et al. Intermediates in the transformation of phosphonates to phosphate by bacteria. Nature 480:570-3 (2011) PMID:22089136
  Jochimsen B et al. Five phosphonate operon gene products as components of a multi-subunit complex of the carbon-phosphorus lyase pathway. Proc Natl Acad Sci U S A 108:11393-8 (2011) PMID:21705661
  Zhang Q and van der Donk WA. Answers to the carbon-phosphorus lyase conundrum. Chembiochem 13:627-9 (2012) PMID:22334536
